CCP110: innate immunity interactions
Curated in InnateDB. Organism: Homo sapiens.

- CCP110 interacts with ELAVL1 (physical association; CCP110 rna). anti bait coimmunoprecipitation, epithelial cell, cervical cancer cell line, PMID 19322201